OptFlux repository model iFap484: N-acetylmuramate
Organism: Faecalibacterium prausnitzii
3 reactions and 4 genes.

- N-Acetyl-D-glucosamine_C8H15NO6 [boundary] <-> N-Acetyl-D-glucosamine_C8H15NO6 [extraorganism]. N-Acetyl-D-glucosamine transport via diffusion (extracellular to periplasm), encoded by FAEPRAA2165_00107.
- N-Acetylmuramate_C11H19NO8 [boundary] -> N-Acetylmuramate_C11H19NO8 [extraorganism]. N-acetylmuramate transport via diffusion (extracellular to periplasm), encoded by FAEPRAA2165_00657 and FAEPRAA2165_00111 and FAEPRAA2165_00673.
- Phosphoenolpyruvate_C3H5O6P [cytosol] + N-Acetylmuramate_C11H19NO8 [extraorganism] -> Pyruvate_C3H4O3 [cytosol] + N-acetylmuramate 6-phosphate_C11H17NO11P [cytosol]. N-acetylmuramate transport via PEP:Pyr PTS (periplasm), encoded by FAEPRAA2165_00657 and FAEPRAA2165_00111 and FAEPRAA2165_00673.